Organism: Homo sapiens

Subunits
Amyloid beta A4 precursor protein-binding family B member 1-interacting protein (APBB1IP, UniProt Q7Z5R6). Appears to function in the signal transduction from Ras activation to actin cytoskeletal remodeling. Suppresses insulin-induced promoter activities through AP1 and SRE. Mediates Rap1-induced adhesion.
Profilin-1 (PFN1, UniProt P07737). Binds to actin and affects the structure of the cytoskeleton. At high concentrations, profilin prevents the polymerization of actin, whereas it enhances it at low concentrations. By binding to PIP2, it inhibits the formation of IP3 and DG. Inhibits androgen receptor (AR) and HTT aggregation and binding of G-actin is essential for its inhibition of AR.

Enzyme or complex: RIAM-profilin complex